Possible Homo sapiens genes, matched automatically to the figure's text: ANXA6, ATG16L1, ATG12

Caption: An integrative model of EHEC infection, inhibition of autophagy via an EspF-ANXA6-dependent mechanism, and suppression of ATG16L1 to induce inflammation. EspF interacts with the host ANXA6 protein, leading to a downregulation of LC3B-II expression and an increase in p62 protein levels, thereby inhibiting autophagy. Furthermore, the interaction between EspF and ANXA6 results in the downregulation of the ATG16L1 protein. EHEC may disrupt the intestinal barrier via ATG16L1, enabling its entry into the host and subsequent activation of the NF-κB signaling pathway, which promotes the release of IL-1β. These effects contribute to the onset of inflammation
Paper: Enterohemorrhagic Escherichia coli targets Annexin A6 and ATG16L1 to inhibit autophagy and induce inflammation. Litai Xu, et al. AIMS Microbiol. 2025;11(4). PMC12782951, F8
Pathway figure: Enterohemorrhagic Escherichia coli targets Annexin A6 and ATG16L1 to inhibit autophagy and induce inflammation
